Participants:
- (2E,6E,10E,14E)-geranylfarnesyl diphosphate [all-trans-pentaprenyl diphosphate(3−)]: CHEBI:57907; formula C25H41O7P2, charge -3; SMILES CC(C)=CCC/C(C)=C/CC/C(C)=C/CC/C(C)=C/CC/C(C)=C/COP(=O)([O-])OP(=O)([O-])[O-]
- variecoladiene: CHEBI:230481; formula C25H40, charge 0; SMILES C=C(C)[C@H]1CC[C@@]2(C)CC[C@]3(C)C[C@H]4[C@@H](C)CC[C@H]4/C(C)=C\C[C@H]3[C@H]12
- diphosphate [diphosphate(3−)]: CHEBI:33019; formula HO7P2, charge -3; SMILES O=P([O-])([O-])OP(=O)([O-])O
Reaction SMILES (left to right): CC(C)=CCC/C(C)=C/CC/C(C)=C/CC/C(C)=C/CC/C(C)=C/COP(=O)([O-])OP(=O)([O-])[O-]>>[H][C@@]12C/C=C(/C)[C@]3([H])CC[C@H](C)[C@]3([H])C[C@@]1(C)CC[C@]1(C)CC[C@H](C(=C)C)[C@]12[H].O=P([O-])([O-])OP(=O)([O-])O
Status: approved, chemically balanced.

Enzymes curated in Swiss-Prot (1 proteins, 1 organisms):
- Aspergillus aculeatus (strain ATCC 16872 / CBS 172.66 / WB 5094): vrcA, Bifunctional sesterterpene synthase (A0A1L9WQI2; physiological direction left-to-right; experimental; PMID:38261827)

Literature: PMID:38261827

These participants make up RHEA:79687: (2E,6E,10E,14E)-geranylfarnesyl diphosphate = variecoladiene + diphosphate
